OTUD4 (OTU domain containing 4)
Signalling relations curated in SPIKE. Organism: Homo sapiens.

Interacts with: RUNX1T1 (Y2H) [PMID 17145710, 17353931]; ATG12 (Y2H) [PMID 17145710, 17353931]; ILK (Y2H) [PMID 17145710, 17353931]; CDK5RAP3 (Y2H) [PMID 17145710]; CLEC3B (Y2H) [PMID 17145710, 17353931]; BRF2 (Y2H) [PMID 17145710, 17353931]; TMBIM4 (Y2H) [PMID 17145710]